Reaction: 1,2-Diacyl-sn-glycerol(20:5(5Z,8Z,11Z,14Z,17Z)/20:5(5Z,8Z,11Z,14Z,17Z)) (MNXM1091561) + Phosphatidylethanolamine(18:0/20:4(5Z,8Z,11Z,14Z)) (MNXM1093872) = Triacylglycerol (20:5(5Z,8Z,11Z,14Z,17Z)/20:5(5Z,8Z,11Z,14Z,17Z)/20:4(5Z,8Z,11Z,14Z)) (MNXM1094231) + 1-octadecanoyl-sn-glycero-3-phosphoethanolamine (MNXM722840)
Not balanced or not checked.
Compounds:
- 1,2-Diacyl-sn-glycerol(20:5(5Z,8Z,11Z,14Z,17Z)/20:5(5Z,8Z,11Z,14Z,17Z)) (MNXM1091561; biggM:12dgr205n3)
- Phosphatidylethanolamine(18:0/20:4(5Z,8Z,11Z,14Z)) (MNXM1093872; biggM:pe180204n6)
- Triacylglycerol (20:5(5Z,8Z,11Z,14Z,17Z)/20:5(5Z,8Z,11Z,14Z,17Z)/20:4(5Z,8Z,11Z,14Z)) (MNXM1094231; biggM:tag205n3205n3204n6)
- 1-octadecanoyl-sn-glycero-3-phosphoethanolamine (MNXM722840; chebi:75036), C23H48NO7P, charge 0, SMILES CCCCCCCCCCCCCCCCCC(=O)OC[C@@H](O)COP(=O)([O-])OCC[NH3+]

The same reaction in each source database:
- BiGG: 1-Acyl-sn-glycero-3-phosphoethanolamine (n-C18:0) + Triacylglycerol (20:5(5Z,8Z,11Z,14Z,17Z)/20:5(5Z,8Z,11Z,14Z,17Z)/20:4(5Z,8Z,11Z,14Z)) = 1,2-Diacyl-sn-glycerol(20:5(5Z,8Z,11Z,14Z,17Z)/20:5(5Z,8Z,11Z,14Z,17Z)) + Phosphatidylethanolamine(18:0/20:4(5Z,8Z,11Z,14Z))

Names: Phospholipid: diacylglycerol acyltransferase (20:5(5Z,8Z,11Z,14Z,17Z)/20:5(5Z,8Z,11Z,14Z,17Z)/20:4(5Z,8Z,11Z,14Z))

Source identifiers: BiGG PLDAGAT_EPA_EPA_ARA_PE_12_c
MetaNetX MNXR161094
